# Argininosuccinate synthase (gene ARGG, UniProt Q4L4X7, HMDBP12545); also called Citrulline--aspartate ligase

Organism: Staphylococcus haemolyticus JCSC1435
EC: 6.3.4.5
Domains: Arginosuc_synth (PF00764)

## Reactions
Adenosine triphosphate + Citrulline + L-Aspartic acid = Adenosine monophosphate + Pyrophosphate + Argininosuccinic acid (experimental data; R01954)

## Pathways
Alanine, aspartate and glutamate metabolism (map00250); Arginine biosynthesis (map00220); Biosynthesis of amino acids (map01230); Biosynthesis of secondary metabolites (map01110); L-arginine biosynthesis

## Associated metabolites
Carbamoyl

## Gene Ontology
Biological process: arginine biosynthetic process
Cellular component: cytoplasm
Molecular function: ATP binding; argininosuccinate synthase activity

## References
PMID 16237012